Reaction: Glycerate 1,3-bisphosphate + Ribose 5-phosphate <-> Glycerate 3-phosphate + Ribose 1,5-bisphosphate (SABIO-RK)

Homo sapiens: glucose-1,6-bisphosphate synthase (EC 2.7.1.106), PGM2L1 (Q6PCE3). Source: Molecular identification of mammalian phosphopentomutase and glucose-1,6-bisphosphate synthase, two members of the alpha-D-phosphohexomutase family (PMID 17804405).
  Ribose 5-phosphate + Glycerate 1,3-bisphosphate => Ribose 1,5-bisphosphate + Glycerate 3-phosphate
Homo sapiens: glucose-1,6-bisphosphate synthase (EC 2.7.1.106), PGM2 (Q96G03). Source: Molecular identification of mammalian phosphopentomutase and glucose-1,6-bisphosphate synthase, two members of the alpha-D-phosphohexomutase family (PMID 17804405).
  Glycerate 1,3-bisphosphate + Ribose 5-phosphate => Glycerate 3-phosphate + Ribose 1,5-bisphosphate